Carbofuran
Homo sapiens, Comparative Toxicogenomics Database, MeSH D002235

Carbofuran binds to protein:
- MTNR1A, MTNR1B (PMID 28027439)
- ALB (PMID 27657490)

Carbofuran results in decreased activity of protein:
- ACHE (PMID 23611293)
- BCHE (PMID 17364237)

Carbofuran results in increased activity of protein:
- CYP2B6, CYP3A4 (PMID 22310298)

Carbofuran results in increased expression of mRNA:
- CYP2B6, CYP3A4 (PMID 22310298)

Interactions in context:
- A4GALT gene SNP affects the susceptibility to Carbofuran (PMID 22919386)
- CDK7 gene SNP affects the susceptibility to Carbofuran (PMID 22102698)
- CYP1A2 protein results in increased hydroxylation of Carbofuran (PMID 15560889)
- CYP2C19 protein results in increased hydroxylation of Carbofuran (PMID 15560889)
- Carbofuran promotes the reaction [CYP3A4 protein affects the metabolism of Testosterone] (PMID 15560889)
- Chlorpyrifos inhibits the reaction [CYP3A4 protein results in increased hydroxylation of Carbofuran] (PMID 15560889)
- CYP3A4 protein results in increased chemical synthesis of Carbofuran (PMID 24016712)
- CYP3A4 protein results in increased hydroxylation of Carbofuran (PMID 15560889)
- [CYP3A4 protein results in increased metabolism of benfuracarb] which results in increased chemical synthesis of Carbofuran (PMID 24016712)
- Ketoconazole inhibits the reaction [CYP3A4 protein results in increased hydroxylation of Carbofuran] (PMID 15560889)
- LDLR gene SNP affects the susceptibility to Carbofuran (PMID 22919386)
- Carbofuran inhibits the reaction [Melatonin binds to MTNR1A protein] (PMID 28027439)
- Carbofuran inhibits the reaction [Melatonin binds to MTNR1B protein] (PMID 28027439)
- Guanosine Triphosphate inhibits the reaction [Carbofuran inhibits the reaction [Melatonin binds to MTNR1B protein]] (PMID 28027439)
- Carbofuran results in decreased stability of and results in increased degradation of and results in increased mutagenesis of MYC gene (PMID 22445671)
- Carbofuran results in decreased stability of and results in increased degradation of and results in increased mutagenesis of TP53 gene (PMID 22445671)

Effects on cell and tissue processes:
- Carbofuran results in decreased head development, in Head (PMID 19900697)
- Carbofuran results in increased negative regulation of flagellated sperm motility, in Spermatozoa (PMID 8847449)
- Carbofuran results in increased negative regulation of G2/M transition of mitotic cell cycle, in Endothelium (PMID 33629750)
- Carbofuran results in increased positive regulation of apoptotic process, in Endothelium (PMID 33629750)
- Carbofuran results in decreased positive regulation of cell population proliferation, in Endothelium (PMID 33629750)
- Carbofuran results in increased positive regulation of mitochondrial membrane potential, in Endothelium (PMID 33629750)
- Carbofuran results in increased positive regulation of reactive oxygen species biosynthetic process, in Endothelium (PMID 33629750)
- Carbofuran results in increased post-translational protein modification, in Serum (PMID 27657490)
- Carbofuran affects regulation of mitochondrial membrane potential, in Liver, Cell Line, Mitochondria (PMID 37046073)
- Carbofuran affects regulation of response to G2 DNA damage checkpoint signaling, in Endothelium (PMID 33629750)
